Organism: Homo sapiens

Regulation collected from pathway and interaction resources:
- ATM (Serine-protein kinase ATM) acts on [this gene product] [SPIKE; PMID 17525332]
- Signalling regulators without a cited paper, each activates [this gene product]: PPP2CA, PPP2R1A [Wang]
- AR (Androgen receptor) regulates transcription of [this gene product] [HTRIdb; PMID 20610535]
- ESR2 (Estrogen receptor beta) regulates transcription of [this gene product] [PAZAR; PMID 21235772]
- Binding partners, no direction known: AP2B1 [BioGRID, HINT, HPRD, HuRI, IntAct, SPIKE; PMID 12221107, 16516836, 16189514, 25416956, 27107012, 32296183]; LDLR [HPRD, KEGG, Wang; PMID 12221107, 12746448]; LRP2 [HPRD, Lit-BM-17, SPIKE; PMID 14528014, 16713569]; MAPK8IP3 [HuRI, IntAct; PMID 27107012, 32296183]; PSD4 [HINT, HuRI, IntAct; PMID 25910212, 33961781, 32296183]; STN1 [HINT, HuRI, IntAct; PMID 25910212, 33961781, 25416956, 32296183]; TFAP2A [HPRD, SPIKE; PMID 12221107, 16189514]

Intercellular roles and location: intracellular
NetPath pathways: Thymic stromal lymphopoietin (TSLP)

Target: LDLRAP1
Identifier: Q5SW96
Protein name: Low density lipoprotein receptor adapter protein 1